Histone acetyltransferase p300 (gene EP300, UniProt Q09472, HMDBP00011, locus 22q13.2); also called E1A-associated protein p300, p300 HAT

Organism: Homo sapiens
EC: 2.3.1.48, 2.3.1.-
Location: Nucleus
General function: Involved in transcription cofactor activity
Specific function: Functions as histone acetyltransferase and regulates transcription via chromatin remodeling. Acetylates all four core histones in nucleosomes. Histone acetylation gives an epigenetic tag for transcriptional activation. Mediates cAMP-gene regulation by binding specifically to phosphorylated CREB protein. Also functions as acetyltransferase for nonhistone targets. Acetylates 'Lys-131' of ALX1 and acts as its coactivator in the presence of CREBBP. Acetylates SIRT2 and is proposed to indirectly increase the transcriptional activity of TP53 through acetylation and subsequent attenuation of SIRT2 deacetylase function. Acetylates HDAC1 leading to its inactivation and modulation of transcription. Acts as a TFAP2A-mediated transcriptional coactivator in presence of CITED2. Plays a role as a coactivator of NEUROD1-dependent transcription of the secretin and p21 genes and controls terminal differentiation of cells in the intestinal epithelium. Promotes cardiac myocyte enlargement. Can also mediate transcriptional repression. Binds to and may be involved in the transforming capacity of the adenovirus E1A protein. In case of HIV-1 infection, it is recruited by the viral protein Tat. Regulates Tat's transactivating activity and may help inducing chromatin remodeling of proviral genes. Acetylates FOXO1 and enhances its transcriptional activity.
Domains: Bromodomain (PF00439), Creb_binding (PF09030), DUF902 (PF06001), KAT11 (PF08214), KIX (PF02172), zf-TAZ (PF02135), ZZ (PF00569)

Reactions
Acetyl-CoA+[histone] = Coenzyme A+acetyl-[histone] (experimental data)

Pathways
Adherens junction (map04520); Cell cycle (map04110); Epstein-Barr virus infection (map05169); Hepatitis B (map05161); Herpes simplex virus 1 infection (map05168); HIF-1 signaling pathway (map04066); Human T-cell leukemia virus 1 infection (map05166); Huntington disease (map05016); Influenza A (map05164); JAK-STAT signaling pathway (map04630); Long-term potentiation (map04720); Melanogenesis (map04916); Notch signaling pathway (map04330); Prostate cancer (map05215); Renal cell carcinoma (map05211); TGF-beta signaling pathway (map04350); Tuberculosis (map05152); Viral carcinogenesis (map05203); Wnt signaling pathway (map04310)

Associated metabolites
Cyclic AMP; Acetyl-CoA; Coenzyme A; TGF-beta

Gene Ontology
Biological process: liver development; response to drug; response to ethanol; response to glucocorticoid stimulus; innate immune response; virus-host interaction; transcription, DNA-dependent; response to retinoic acid; positive regulation of protein secretion; response to glucose stimulus; lung development; response to calcium ion; heart development; nervous system development; regulation of androgen receptor signaling pathway; negative regulation of transcription from RNA polymerase II promoter; cellular response to hydrogen peroxide; response to estrogen stimulus; Notch signaling pathway; regulation of transcription from RNA polymerase II promoter in response to hypoxia; N-terminal peptidyl-lysine acetylation; cell cycle; organ morphogenesis; positive regulation of transcription from RNA polymerase II promoter; digestive tract development; response to cobalt ion; positive regulation of sequence-specific DNA binding transcription factor activity; response to fatty acid; histone H4 acetylation; intrinsic apoptotic signaling pathway in response to DNA damage by p53 class mediator; positive regulation by host of viral transcription; positive regulation of axon extension; positive regulation of cell size; positive regulation of collagen biosynthetic process; positive regulation of DNA binding; positive regulation of glycoprotein biosynthetic process; positive regulation of protein binding; positive regulation of protein import into nucleus, translocation; positive regulation of protein phosphorylation; positive regulation of proteolysis; positive regulation of sarcomere organization; protein kinase B signaling cascade; protein-DNA complex assembly; regulation of angiotensin metabolic process; skeletal muscle tissue development; somitogenesis
Cellular component: cytoplasm; nucleoplasm; chromatin; histone acetyltransferase complex; transcription factor complex; protein-DNA complex
Component: macromolecular complex; protein complex; histone acetyltransferase complex; organelle; membrane-bounded organelle; intracellular membrane-bounded organelle; nucleus
Function: ion binding; cation binding; metal ion binding; binding; catalytic activity; transition metal ion binding; zinc ion binding; transferase activity; transferase activity, transferring acyl groups; transferase activity, transferring acyl groups other than amino-acyl groups; acyltransferase activity; acetyltransferase activity; n-acetyltransferase activity; lysine n-acetyltransferase activity; histone acetyltransferase activity; transcription coactivator activity; protein binding; transcription factor binding; transcription cofactor activity
Molecular function: metal ion binding; zinc ion binding; transcription coactivator activity; chromatin binding; histone acetyltransferase activity; sequence-specific DNA binding transcription factor activity; RNA polymerase II core promoter proximal region sequence-specific DNA binding; antigen binding; chromatin DNA binding; core promoter binding; lysine N-acetyltransferase activity
Process: cellular process; cellular component organization at cellular level; organelle organization; chromosome organization; chromatin organization; chromatin modification; covalent chromatin modification; histone modification; histone acetylation; biological regulation; regulation of biological process; regulation of metabolic process; regulation of macromolecule metabolic process; regulation of gene expression; regulation of transcription; regulation of transcription, dna-dependent

References
PMID 19608861, PMID 19369195, PMID 7523245, PMID 10591208, PMID 10824998, PMID 7870179, PMID 11701890, PMID 8945521, PMID 8684459, PMID 8917528, PMID 9528808, PMID 9590696, PMID 10545121, PMID 11073989, PMID 11073990, PMID 10823961, PMID 11080476, PMID 11581372, PMID 11463834, PMID 11559821, PMID 11349124, PMID 11481323, PMID 11564735, PMID 11430825, PMID 11864910, PMID 11744733, PMID 11997499, PMID 12750254, PMID 12446687, PMID 12837748, PMID 14605447, PMID 15186775, PMID 15297880, PMID 15075319, PMID 15004546, PMID 14716005, PMID 15706485, PMID 15731352, PMID 17065153, PMID 16916647, PMID 16478997, PMID 18809579, PMID 19413330, PMID 19680224, PMID 11959990, PMID 18273021, PMID 19217391, PMID 10700188